Compound: Forsythiaside
KEGG compound C10456

Properties:
- Formula: C29H36O15
- Exact mass: 624.2054
- Mol weight: 624.59

Cross-references:
- CAS: 79916-77-1
- PubChem: 12639
- ChEBI: 5160
- KNApSAcK: C00002744
- NIKKAJI: J193.282I
